Reaction: 2 an oxidized b-type cytochrome + 1-[(9Z,12Z,15Z)-octadecatrienoyl]-2-[(9Z)-octadecenoyl]-sn-glycero-3-phosphocholine + 2 H2O = 2 a reduced b-type cytochrome + O2 + 1-(9Z,12Z-octadecadienoyl)-2-(9Z-octadecenoyl)-sn-glycero-3-phosphocholine
Not balanced or not checked.

The same reaction in each source database:
- MetaCyc: 1-linoleoyl-2-oleoyl-phosphatidylcholine + dioxygen + 2 a ferrocytochrome b5 + 2 H+ => phosphatidylcholine (1-18:3-2-18:1) + 2 H2O + 2 a ferricytochrome b5

Names: acyl-lipid omega-3 desaturase (cytochrome b5)
EC numbers: 1.14.19.25 (acyl-lipid omega-3 desaturase (cytochrome b5))
Source identifiers: MetaCyc RXN-8321
MetaNetX MNXR122257
